Creatine biosynthesis in Xenopus tropicalis (Western clawed frog) (Silurana tropicalis)

Class: Amine and polyamine biosynthesis

Sub-pathway: creatine from L-arginine and glycine
Step 1 of 2: Glycine amidinotransferase, mitochondrial, gene gatm, UniProt Q6P832, EC 2.1.4.1
  L-arginine + glycine = guanidinoacetate + L-ornithine [RHEA:13201]
  Location: Mitochondrion inner membrane
  Function: Catalyzes the biosynthesis of guanidinoacetate, the immediate precursor of creatine. Creatine plays a vital role in energy metabolism in muscle tissues. May play a role in embryonic and central nervous system development (By similarity).
  Evidence for the pathway: by similarity
Step 2 of 2: Guanidinoacetate N-methyltransferase, gene gamt, UniProt Q6PBF6, EC 2.1.1.2
  guanidinoacetate + S-adenosyl-L-methionine = creatine + S-adenosyl-L-homocysteine + H(+) [RHEA:10656]
